Compound: Bilobol
KEGG compound C10770
Also called: 5-[(8Z)-Pentadec-8-en-1-yl]benzene-1,3-diol

[Properties]
Formula: C21H34O2
Exact mass: 318.2559
Mol weight: 318.49

[Classification]
Lipids > PK  Polyketides > PK15 Phenolic lipids > PK1503 Alkyl resorcinols and derivatives

[Cross-references]
CAS: 22910-86-7
PubChem: 12953
ChEBI: 3104
LIPIDMAPS: LMPK15030001
KNApSAcK: C00002640
NIKKAJI: J167.340H
